ZC3H15: innate immunity interactions
Curated in InnateDB. Organism: Homo sapiens.

- ISG15 interacts with ZC3H15 (physical association). affinity chromatography technology, PMID 16009940; unspecified method, epithelial cell, cervical cancer cell line, PMID 16009940
- RNF2 interacts with ZC3H15 (physical association). coimmunoprecipitation, epithelial cell, prostate gland, PMID 24457600; affinity chromatography technology, PMID 24457600